Curved DNA-binding protein (cbpA, b1000, UniProt P36659)

Organism: Escherichia coli K-12 MG1655
General function: protein folding
Specific function: DNA-binding protein that preferentially recognizes a curved DNA sequence. It is probably a functional analog of DnaJ; displays overlapping activities with DnaJ, but functions under different conditions, probably acting as a molecular chaperone in an adaptive response to environmental stresses other than heat shock. Lacks autonomous chaperone activity; binds native substrates and targets them for recognition by DnaK. Its activity is inhibited by the binding of CbpM.

Gene Ontology:
Function: bent DNA binding; cytoplasm; nucleoid; protein folding